5-hydroxymethylflucloxacillin
Homo sapiens, Comparative Toxicogenomics Database, MeSH C093609

Interactions in context:
- CYP3A4 results in increased abundance of 5-hydroxymethylflucloxacillin (PMID 11409940)
